A KEGG ortholog group

[Functional classification]
* KEGG Orthology (KO) > Not Included in Pathway or Brite > Unclassified: metabolism > Energy metabolism

Name of this ortholog: FeGP cofactor biosynthesis protein HcgG
KEGG ortholog K28012
Symbol: hcgG

[Cross-references]
* COG: COG4018

[References]
* Arriaza-Gallardo FJ et al. The Function of Two Radical-SAM Enzymes, HcgA and HcgG, in the Biosynthesis of the [Fe]-Hydrogenase Cofactor. Angew Chem Int Ed Engl 61:e202213239 (2022) PMID:36264001
